Protein: ATP2A1 (ATPase sarcoplasmic/endoplasmic reticulum Ca2+ transporting 1)
Species: Homo sapiens
Database: PhosphoSitePlus regulatory sites
Protein type: EC 3.6.3.8; Endoplasmic reticulum; Hydrolase; Membrane protein, integral; Membrane protein, multi-pass; Transporter; Transporter, ion channel
UniProt: O14983

Modified sites with a known effect (1):
- S186 phosphorylation: ILTGESVsVIKHTEP | domain E1-E2_ATPase | function: molecular association, regulation; enzymatic activity, induced | protein binding: ATP2A1 (induced) | PMID 19628462
